purine ribonucleosides degradation

Organism: Pseudomonas aeruginosa PAO1
Source: PAMDB

Proteins:
adenine deaminase (PA0148)

Metabolites:
Hypoxanthine; Phosphate; Ribose 1-phosphate; D-Ribose 5-phosphate; Xanthylic acid; Inosine; Water; Phosphoribosyl pyrophosphate; Xanthine; Xanthosine; Ammonium; Adenine; Adenosine; Hydrogen Ion; Guanine; Guanosine